MT1M (Homo sapiens): relations recorded in Comparative Toxicogenomics Database
Gene-to-gene relations here were derived automatically, often by joining two papers through a shared chemical. They need not mean that one gene acts on the other.

MT1M changes the state of APP [PMID 12182891, 22233731, 25673500]; CASP3 [PMID 22233731, 29115570]; CASP9 [PMID 22233731, 29115570]; FAS [PMID 16039944, 22233731]; HMOX1 [PMID 17244614, 22233731]; HSF1 [PMID 17244614, 22233731]; HSPA1A [PMID 17244614, 22233731]; IL1B [PMID 20600710, 22233731]; MME [PMID 22233731, 25673500]; NAT1 [PMID 20591428, 22233731]; PARK7 [PMID 22233731, 23792957]; PARP1 [PMID 22233731, 29115570]; PTK2 [PMID 16823075, 22233731]; S100B [PMID 22233731, 30076900]; SELENOP [PMID 16451871, 22233731]; SLC22A4 [PMID 22233731, 25490951]; TF [PMID 10798623, 22233731]; TNF [PMID 20600710, 22233731]; TXN [PMID 18321861, 22233731].
MT1M controls production of Mercury [PMID 22233731].
MT1M has its expression controlled by MTF1 [PMID 32661532]; NOG [PMID 27188386]; STK17A.
MT1M is affected by 17beta-estradiol [PMID 17404688, 20106945, 21632981]; 2,2',4,4',5,5'-hexachlorobiphenyl [PMID 23146750]; 2-(octylamino)-1-[4-(propan-2-ylthio)phenyl]-1-propanol [PMID 32661532]; 2-palmitoylglycerol [PMID 37199045]; 5-aza-2'-deoxycytidine [PMID 21856257, 22971577]; 5-chloro-7-iodoquinolin-8-ol [PMID 32661532]; 5-fluorouracil [PMID 15352031]; Arsenic [PMID 25304211, 32525701]; Arsenic Trioxide [PMID 19128835]; Copper [PMID 20971185, 25167922]; Delta(9)-tetrahydrocannabinol [PMID 26504004]; Didecyldimethylammonium [PMID 32763356]; Mefloquine [PMID 32661532]; N-acetyl-L-cysteine [PMID 18723479]; Phenoxybenzamine [PMID 32661532]; S-(1,2-dichlorovinyl)-L-cysteine [PMID 35811015]; Silver [PMID 26014281, 26551752]; Zinc deficiency [PMID 16870260, 18593933, 19071009, 22971577, 32661532]; alexidine [PMID 32661532]; amiodarone [PMID 36586010]; aristolochic acid A [PMID 33212167]; astemizole [PMID 32661532]; benzo[a]pyrene [PMID 20064835]; bis(2-ethylhexyl) phthalate [PMID 28412506]; bisphenol A [PMID 30903817].
MT1M is affected by bleomycin A5 [PMID 21040473]; butan-1-ol [PMID 29432896]; cadmium atom [PMID 16439709, 21172416, 22562489, 22971577, 24376830, 29741670 and 2 more]; cadmium dichloride [PMID 26314618, 28802572]; cannabidiol [PMID 26504004]; copper(II) sulfate [PMID 19549813, 20599845]; cyclosporin A [PMID 20106945, 27989131]; deoxycholic acid [PMID 32661532]; dexamethasone [PMID 25047013]; dioxygen [PMID 24236059]; disulfiram [PMID 32661532]; dorsomorphin [PMID 27188386]; elesclomol [PMID 18723479]; lead diacetate [PMID 22839698]; leflunomide [PMID 28988120]; lipopolysaccharide [PMID 35811015]; malathion [PMID 37047231]; nickel atom [PMID 25583101]; organoselenium compound [PMID 25167922]; p-chloromercuribenzoic acid [PMID 27188386]; paracetamol [PMID 21420995]; phenylmercury acetate [PMID 26272509, 27188386]; progesterone [PMID 17404688, 18070364, 21795739]; quercetin [PMID 21632981]; rotenone [PMID 36586010].
MT1M is affected by silicon dioxide [PMID 23806026]; silver molecular entity [PMID 32447489]; sirolimus [PMID 25307878]; sodium arsenite [PMID 12679051, 24516582, 36586010]; tert-butyl hydroperoxide [PMID 15336504]; thiostrepton [PMID 32661532]; valproic acid [PMID 23179753, 24383497, 28001369, 29154799]; zinc dichloride [PMID 16870260].